Type: antibody
Organism: Homo sapiens

Targets:
[this antibody] down-regulates the activity of MS4A1 by binding. PMID 14748653

Regulator: tositumomab and iodine i 131 tositumomab
Identifier: DB00081